Glycine and Serine Metabolism in Klebsiella pneumoniae subsp. pneumoniae MGH 78578
Subsystem of iYL1228, a genome-scale metabolic model of Klebsiella pneumoniae subsp. pneumoniae MGH 78578. It holds 13 reactions and 12 genes.

reaction | equation | compartment | EC | gene rule | PMID
DSERDHr: D-serine dehydrogenase | NADP+ + D-Serine <=> 2-Aminomalonate semialdehyde + H+ + NADPH | cytosol | - | ydfG | -
LSERDHr: L-serine dehydrogenase | NADP+ + L-Serine <=> 2-Aminomalonate semialdehyde + H+ + NADPH | cytosol | 1.1.1.276 | ydfG | -
GLYCK2: Glycerate kinase | ATP C10H12N5O13P3 + (R)-Glycerate => D-Glycerate 2-phosphate + ADP C10H12N5O10P2 + H+ | cytosol | 2.7.1.31, 2.7.1.165 | garK | -
MTRPOX: N-methyltryptophan oxidase | N-Methyltryptophan + H2O + O2 => Formaldehyde + Hydrogen peroxide + L-Tryptophan | cytosol | 1.5.3.2 | solA | -
PGCD: Phosphoglycerate dehydrogenase | 3-Phospho-D-glycerate + NAD+ => 3-Phosphohydroxypyruvate + H+ + NADH | cytosol | 1.1.1.95 | serA | -
PSERT: Phosphoserine transaminase | 3-Phosphohydroxypyruvate + L-Glutamate => 2-Oxoglutarate + O-Phospho-L-serine | cytosol | 2.6.1.52 | serC | -
PSP_L: Phosphoserine phosphatase (L-serine) | H2O + O-Phospho-L-serine => Phosphate + L-Serine | cytosol | 3.1.3.3 | serB | -
SERD_L: L-serine deaminase | L-Serine => Ammonium + Pyruvate | cytosol | 4.3.1.15, 4.3.1.19, 4.3.1.17 | sdaB and sdaA | -
PSP_Lpp: Phospho-L-serine phosphatase (periplasmic) | H2O + O-Phospho-L-serine => Phosphate + L-Serine | periplasm | 3.1.3.3 | aphA | -
SARCOX: Sarcosine oxidase | H2O + O2 + Sarcosine C3H7NO2 => Formaldehyde + Glycine + Hydrogen peroxide | cytosol | 1.5.3.1 | solA | -
GLYAT: Glycine C-acetyltransferase | Acetyl-CoA + Glycine <=> L-2-Amino-3-oxobutanoate + CoA | cytosol | 2.3.1.29, 2.3.1.37 | kbl | -
SERD_D: D-serine deaminase | D-Serine => Ammonium + Pyruvate | cytosol | 4.3.1.18 | dsdA | -
THRD: L-threonine dehydrogenase | NAD+ + L-Threonine => L-2-Amino-3-oxobutanoate + H+ + NADH | cytosol | 1.1.1.103 | tdh | -